Regulon: RAP1 regulon
Organism: Saccharomyces cerevisiae S288c
Source: YEASTRACT+ (part 3 of 3)
Targets: 3658 genes: 1702 with DNA binding evidence, 2874 with expression evidence, 918 with both
Sign: positive means that the factor raises the gene's expression
Systematic name: YNL216W
Product: DNA-binding transcription factor RAP1

BRX1, MDM20, ARG1, GPM3, LDS2, YOL029C, YAP7, TAT2, TOS7, ESC8, YOL014W, RCL1, CSI2, YOR012W, EXO1, ETT1, SGO1, CDC21, ATX2, TMA46, RKI1, CRC1, LEU9, RGA1, DCI1,
NOC2, RUD3, RPB8, ISU2, PUS7, SRL1, SEC63, PAC1, FSF1, RRP36, MUM3, RRG7, NOP58, SPS4, SFG1, FRT1, RPA43, YOR342C, PUT4, VTS1, FIT3, SAM3, SAM4, ACM1, DIP5,
KEL3, CLN2, BBP1, VIK1, HUT1, CIN2, ALG5, PUS1, IPL1, RTT10, SVS1, KIP2, SPC29, CAR1, YPL108W, YPL068C, RGL1, YPL062W, SRL4, TRM44, SKS1, CIT3, PDH1, ICL2, RLF2,
YPR027C, GLN1, MCM16, ARO7, TKL1, ALE2, CLB2, RRP9, MEP3, ASN1, MET16, BSP1, DPB2, PZF1, RPC82, OPT2, YPR195C, SNR82, ATP6, GCV3, CLN3, MTW1, MAK16, LTE1, PMT2,
FUN30, CYS3, ERP2, KIN3, DFP2, BRN1, ALG3, YBL081W, SKT5, ECM13, FUI1, URA7, SHE1, YBL028C, NCL1, MCM2, LAA2, ALK2, HTB2, DSF2, CDS1, CHS2, TAT1, POL30, PRY3,
UTP18, BIT61, LOH1, SNR17B, YER159C-A, TLC1, YGR121W-A, YKL068W-A, YLR410W-A, YMR001C-A, SNR10, YNL284C-A, YNL284C-B, YOR316C-A, SNR32, SNR33, SNR36, SNR5, SNR57, SNR63, SNR68, SNR7-S, YCL020W, YFL002W-B, YGR161W-A,
ADF1, RUF23

RNA-seq - wt vs TF overexpression (indirect evidence; PMID 39994647). Strain CEN.PK2-1D. Condition: YPD medium (9h) control. Genes positively regulated (102):
PHO3, YBR292C, SRD1, YCR102C, HO, RPL41B, GCV1, ARP10, YDR124W, SRB7, SEM1, FRQ1, ARO10, DYN2, MFA1, LDM1, DSE1, FTR1, YFL068W, YGL258W-A, ZRT1, MF(ALPHA)2, DUO1, AGA2, BIL2,
RPS25A, YGR050C, RNR4, RTA1, ECM34, YHL042W, SPO11, ARO9, RPL42B, RPC10, AIM20, COX5B, PRM2, PFD1, FAR1, BNA1, NNF1, ILM1, CWP2, NFG1, YLR126C, ZRT2, CTS1, RPS30A, RPL31B,
ERG6, FDO1, SNO4, FIG4, PCL1, RAP1, MFA2, CYB5, TOM7, HHF2, BIO4, PUL3, ZPS1, FRE7, RAS1, SFG1, FRE5, MF(ALPHA)1, MCM16, NHP6A, SNR83, ATP6, GCV3, MTW1, ADE1,
HTA2, HTB2, HHF1, POL30, YHR175W-A, LSO1, YLR157C-C, TAR1, YLR154C-H, YLR154C-G, YLR285C-A, YLR342W-A, YMR030W-A, SNR13, YOR161C-C, SNR39B, SNR4, SNR45, SNR47, SNR48, SNR51, SNR64, SNR7-S, SNR76, YDR524W-C,
15S_RRNA, 21S_RRNA

RNA-seq analysis - TF Over-expression vs WT (indirect evidence; PMID 39994647). Strain cen.pk-2-1C. Condition: RNA extraction at 15h. Medium: YPD (1% yeast extract, 2% peptone, 2% glucose) or synthetic complete (SC) medium supplemented as required for auxotrophic markers. Temperature: 30°C, aerobic shaking. Growth phase: exponential or stationary phase. Genes negatively regulated (527):
PHO3, YBR096W, YMC2, CYC8, AGP2, BMT2, SLI15, AMN1, TOS1, AAG1, HIS7, DUT1, SUL1, GEX1, CHA1, VAC17, MRC1, SRO9, HBN1, AGP1, ADY2, RBP95, YCR022C, YCR043C, TAH1,
BUD31, HCM1, RSA4, YCR087C-A, HO, DTD1, GDH2, YDL211C, GGC1, NRP1, PCL2, YDL085C-A, RAD59, PRM7, BSC1, NOP1, MCD1, GCV1, FAL1, YDR042C, BAP3, RRP1, GRX3, YDR102C, VBA4,
MKC7, SWI5, SPR28, PCF11, RKM4, EXG2, HEL2, MSW1, BFR2, RSC3, GIC2, UTP4, YSP2, EAF1, CTS2, RGA2, ARO10, ATO3, TRS120, DOT1, YDR444W, UTP6, YHP1, GIN4, GNP1,
SPS2, HLR1, IRC4, RMD6, DLD3, YEL067C, SIT1, CAN1, UTR2, YAT2, FIR1, TPA1, FCY2, FCY22, VHR2, RNR1, MAM1, SWI4, LCP5, BUR6, RGD2, MOB2, EPL1, GAT1, WWM1,
DEG1, DCV1, ULI1, CDC14, RRT5, IRC7, COS12, RAI1, ARO8, SUT1, ARI1, PRP43, YGK1, SRM1, NUP145, AFT1, RPB9, ALK1, BIL2, BRP1, MSB2, YGR039W, YGR050C, YGR054W, MUP1,
VHT1, ART5, SLX9, UTP22, CLB1, CLB6, UTP8, RSR1, YGR153W, TYS1, YCH1, ADE3, SER2, SLI1, TOS2, AZR1, DIE2, TNA1, MES1, YGR266W, YGR273C, SCW4, DFP4, ARD1, YHR033W,
NCP1, DOG2, INM1, CIC1, GIC1, SSF1, TRM5, STE12, EPT1, FUR1, ARO9, DCD1, IMP3, SKG6, MPC2, SPC97, PFS1, UTP9, IMD2, CSS1, AIM20, PAN6, AXL2, SIM1, QDR2,
RHO3, YIL108W, SHQ1, AIR1, YIL060W, FAA3, MRS1, DAL1, DAL7, DAL3, PAU15, REE1, YJL213W, OPT1, CBP1, NUC1, CDC6, YJL193W, SWE1, RBH1, CIS3, FAR1, MRS3, ALB1, YJL118W,
GZF3, YJL107C, RRN7, MPS3, RPC17, RBH2, POL32, CYC1, KCH1, RPA12, SFC1, JJJ3, YJR124C, BAT2, DAL5, PGU1, PRS1, EBP2, TPK3, MCD4, PMU1, OAC1, SLD2, GFA1, HSL1,
CWP1, MIF2, TEF4, DHR2, NUP100, YKL033W-A, IXR1, MAE1, PRY2, YKR015C, GCN3, DAL80, GAP1, UTP30, MSA2, SRP40, PTR2, MHT1, MMP1, GRC3, RIX7, SOF1, SPO75, PAM18, SDO1,
IZH3, NFG1, STU2, SHM2, FRS1, BMT6, RFU1, RAX2, IOC2, CDC45, SLS1, RMP1, UPS2, YLR179C, SAM1, TOS4, EMG1, PWP1, NOP56, UTP13, RPS28B, PDR8, BOP2, YCS4, NNT1,
YLR296W, MET17, CDA1, CDA2, SPH1, DIC1, GRX8, ELO3, DUS4, UTP21, YLR415C, TSR2, DIF1, RPL6B, TUB3, PHO84, DAT1, VPS9, DUS1, OGG1, NTE1, HUG1, IMD4, SUR7, RRN11,
CAT2, YOX1, UNG1, YML018C, HXT2, PEX9, HOF1, ARG80, BUB2, CTF18, YMR082C, UTP15, SNO1, PKR1, FDO1, MME1, MMT1, SPT21, GCV2, CLN1, YHM2, ATR2, ADE4, ADH2, GAS1,
YMR317W, ADH6, EGT2, STB1, TOS6, CLA4, PCL1, WSC2, MET2, TOF1, ALP1, CRS1, SIN4, BNI4, KAR1, IPI3, BNI5, YNL162W-A, MEP2, AAH1, NAF1, RPC19, POL1, RNH201, SUN4,
YNL046W, YNL034W, HHF2, HDA1, YNL018C, ATO2, NRM1, URK1, SEC12, MRX15, COQ2, NOG2, ESF2, BIO5, BIO4, AAD15, YOL160W, HPF1, PFK27, TRM13, TRM11, YOL107W, WRS1, MSH2, REX4,
BRX1, MDM20, ARG1, GPM3, LDS2, YOL029C, YAP7, TAT2, TOS7, ESC8, YOL014W, RCL1, CSI2, YOR012W, EXO1, ETT1, SGO1, CDC21, ATX2, TMA46, RKI1, CRC1, LEU9, RGA1, DCI1,
NOC2, RUD3, RPB8, ISU2, PUS7, SRL1, SEC63, PAC1, FSF1, RRP36, MUM3, RRG7, NOP58, SPS4, SFG1, FRT1, RPA43, YOR342C, PUT4, VTS1, FIT3, SAM3, SAM4, ACM1, DIP5,
KEL3, CLN2, BBP1, VIK1, HUT1, CIN2, ALG5, PUS1, IPL1, RTT10, SVS1, KIP2, SPC29, CAR1, YPL108W, YPL068C, RGL1, YPL062W, SRL4, TRM44, SKS1, CIT3, PDH1, ICL2, RLF2,
YPR027C, GLN1, MCM16, ARO7, TKL1, ALE2, CLB2, RRP9, MEP3, ASN1, MET16, BSP1, DPB2, PZF1, RPC82, OPT2, YPR195C, SNR82, ATP6, GCV3, CLN3, MTW1, MAK16, LTE1, PMT2,
FUN30, CYS3, ERP2, KIN3, DFP2, BRN1, ALG3, YBL081W, SKT5, ECM13, FUI1, URA7, SHE1, YBL028C, NCL1, MCM2, LAA2, ALK2, HTB2, DSF2, CDS1, CHS2, TAT1, POL30, PRY3,
UTP18, BIT61, LOH1, SNR17B, YER159C-A, TLC1, YGR121W-A, YKL068W-A, YLR410W-A, YMR001C-A, SNR10, YNL284C-A, YNL284C-B, YOR316C-A, SNR32, SNR33, SNR36, SNR5, SNR57, SNR63, SNR68, SNR7-S, YCL020W, YFL002W-B, YGR161W-A,
ADF1, RUF23

RNA-seq analysis - TF Over-expression vs WT (indirect evidence; PMID 39994647). Strain cen.pk-2-1C. Condition: RNA extraction at 9h. Medium: YPD (1% yeast extract, 2% peptone, 2% glucose) or synthetic complete (SC) medium supplemented as required for auxotrophic markers. Temperature: 30°C, aerobic shaking. Growth phase: exponential or stationary phase. Genes positively regulated (102):
PHO3, YBR292C, SRD1, YCR102C, HO, RPL41B, GCV1, ARP10, YDR124W, SRB7, SEM1, FRQ1, ARO10, DYN2, MFA1, LDM1, DSE1, FTR1, YFL068W, YGL258W-A, ZRT1, MF(ALPHA)2, DUO1, AGA2, BIL2,
RPS25A, YGR050C, RNR4, RTA1, ECM34, YHL042W, SPO11, ARO9, RPL42B, RPC10, AIM20, COX5B, PRM2, PFD1, FAR1, BNA1, NNF1, ILM1, CWP2, NFG1, YLR126C, ZRT2, CTS1, RPS30A, RPL31B,
ERG6, FDO1, SNO4, FIG4, PCL1, RAP1, MFA2, CYB5, TOM7, HHF2, BIO4, PUL3, ZPS1, FRE7, RAS1, SFG1, FRE5, MF(ALPHA)1, MCM16, NHP6A, SNR83, ATP6, GCV3, MTW1, ADE1,
HTA2, HTB2, HHF1, POL30, YHR175W-A, LSO1, YLR157C-C, TAR1, YLR154C-H, YLR154C-G, YLR285C-A, YLR342W-A, YMR030W-A, SNR13, YOR161C-C, SNR39B, SNR4, SNR45, SNR47, SNR48, SNR51, SNR64, SNR7-S, SNR76, YDR524W-C,
15S_RRNA, 21S_RRNA

RNA-seq - wt vs TF overexpression (indirect evidence; PMID 39994647). Strain CEN.PK2-1D. Condition: YPD medium (15h) (diauxic shift). Genes positively regulated (385):
FES1, TKL2, TEF2, SSE2, PCH2, PGI1, SAF1, YBR287W, MAL31, MAL32, GLK1, MXR2, PGK1, HSP30, TRX3, YDL242W, GYP7, HBT1, FMP45, YDL218W, RTN2, YDL129W, HNT1, YDL124W, YDL114W,
MRK1, MDH3, STP4, DIA3, GPM2, MLG1, MRH1, TPI1, PST1, FMP16, SHU2, YDR124W, KGD2, CPR1, HSP42, ARG82, YDR222W, CRF1, HTA1, VHS1, HSP78, PIB1, HXT7, HXT6, CIN10,
BNA7, TSA2, GRX2, HSP31, YEL073C, DSF1, HXT13, PAU2, YEF1, UTR4, UTR5, ECM10, PMP2, GLC3, MNN1, YER010C, GPA2, ACA1, SPO73, PIC2, SSA4, YER121W, YER158C, TOG1, SNZ3,
YFL040W, HSP12, CMK1, HXK1, YPS5, YGL258W-A, ZRT1, MDS3, CUP2, AMS1, GPG1, VPS73, TOS8, YGL081W, OLE1, RIM8, PNC1, PMA1, PMC1, STF2, NQM1, RME1, FMP48, MCO32, SPR3,
GID10, PDC6, CTT1, CLD1, TPO2, VPS62, BTN2, THI4, RNR4, TDH3, YGR201C, TRX2, RTA1, AMA1, SPG1, SOL4, MGA1, ENO1, GND2, MAL11, MAL12, SOD2, CUP1-1, CUP1-2, RTC3,
HXT1, HXT5, PAL2, YHR138C, SPS100, ENO2, YHR180W, AIM18, AYR1, YIL102C, XBP1, AIM19, YIL086C, SPO22, RNR3, RGI2, PIG2, PDR11, TIR3, NRE1, HYR1, GTT1, ATG36, QCR8, HAL5,
FMP33, ROQ1, YAK1, YJL132W, NCA3, RNR2, TPH3, MHO1, TDH2, MNN14, YJR096W, SOD1, YJR115W, EFM3, AAD10, MCH2, PTK1, TPO5, PIR3, GPM1, MCR1, MRP8, RCI50, RMA1, YKL107W,
MBR1, YKL091C, MDH1, OSI1, YKL070W, FBA1, SFK1, LPX2, GPX1, YKR018C, ECM4, GEX2, JLP1, YLL056C, YLL053C, AQY2, HSP104, SSA2, PDC1, OSW2, XYL2, EMP46, GAL2, YLR108C, AHP1,
YLR111W, YLR112W, YLR122C, ZRT2, YLR156W, YLR159W, YLR161W, SHH4, TFS1, NCW2, CPR6, THI7, SYM1, YLR257W, YLR297W, TMA10, CIS1, RPS22B, CTR3, MSC1, YML083C, RCF1, TSA1, FMS1, RCH1,
AAC1, ISF1, YMR084W, YMR085W, YMR090W, PGM2, SHH3, YIM1, ALD3, ALD2, PAI3, SIP18, YMR206W, GAD1, PPA2, URA10, SNO4, ERR3, PAU19, THI12, FIG4, BXI1, BSC4, RTC4, MPA43,
RAP1, IES2, YNL208W, NNR1, YNL195C, CHS1, YGP1, MPF1, YNL134C, YPT53, APJ1, ARK1, HEF3, LST8, ARE2, EGO4, MNT4, PUL3, BSC5, HXT17, MAN2, ZPS1, YOL153C, FRE7, GRE2,
YGK3, ZEO1, ADH1, PHM7, ATG34, ATG19, SDH5, INP54, DDR2, PEX15, OPI10, CMK2, SGT2, YOR019W, STI1, CRS5, HMS1, GLO4, IRC23, RSB1, GCY1, BAG7, PNS1, DCS2, GAC1,
YOR186W, RCN2, MCP1, TUM1, MBF1, PDR10, MEK1, AMF1, YOR385W, HSP33, ERR1, PAU21, PAU22, ERR2, HSP32, YPL247C, HSP82, USV1, GRE1, FMP40, OXR1, MF(ALPHA)1, UIP4, OYE3, SET6,
ATG5, DBP1, YPL088W, SUR1, PMA2, CIP1, LSP1, REC8, CMR3, CSR2, ERV2, YPR127W, NCE102, TPO3, GPH1, AQY1, HED1, BDH2, BDH1, CDC19, SSA1, FLO1, SSA3, MOH1, RCR1,
UGA2, FLR1, OLA1, ETR1, YRO2, MRX18, HSP26, KHA1, TDH1, UBX6, SDH9, YCL012C, YEL076C-A, YER053C-A, YFL041W-A, RUF5-2, YHL009W-A, RDN5-6, GIP2, YMR175W-A, YOR032W-A, ITS1-1, YOR381W-A, YPL119C-A, MNC1,
YNCP0019W, COX26, RDN5-1, MIN7, YCL048W-A, YDL022C-A, YEL009C-A, DPC7, YPR145C-A, RUF5-1

RNA-seq - wt vs TF overexpression (indirect evidence; PMID 39994647). Strain CEN.PK2-1D. Condition: YPD medium (36h) (post-diauxic shift). Genes positively regulated (306):
FES1, TKL2, TPS1, ATG14, ATG42, RTC2, ARA1, SSE2, OM14, VVS1, SAF1, CHA1, CIT2, ADY2, HSP30, YCR025C, ERS1, HBT1, PRR2, RTN2, YDL199C, ASF2, UGX2, SFA1, CRD1,
TMA17, RAM1, YDL086W, NDE2, MDH3, GPD1, RAD28, FMP16, YDR124W, CPR1, HSP42, ARG82, COQ4, CRF1, YDR262W, TLD1, PIB1, ARO10, EUG1, STL1, SIT1, ECM10, GLC3, YER010C, YAT2,
ERG28, ICL1, YER079W, SHC1, SSA4, TMT1, DMC1, YFL040W, HSP12, HXK1, YGL258W-A, VPS73, YGL081W, PKP2, RPN14, NQM1, RME1, YGR045C, YGR050C, FMP48, GID10, YGR067C, CTT1, DAM1, MEP1,
BTN2, TDH3, PMT6, YGR201C, YGR210C, SPG1, SOL4, GND2, ERV29, YSC84, CUP1-1, CUP1-2, RTC3, HXT5, GRE3, TRR2, SPL2, ARO9, SPS100, YHR140W, YAP1801, ATG7, OM45, AYR1, AIM19,
YIL086C, RGI2, MMF1, PIG2, BCY1, VLD1, RPR2, YIR016W, ATG36, RFA3, YJL163C, INO1, GLG2, YJL132W, MTC1, MHO1, HUL4, SFC1, YJR096W, STE24, AAD10, GPM1, NNR2, MCR1, PGM1,
YKL107W, YKL097C, MBR1, YKL091C, YKL070W, LPX2, UGP1, FOX2, PLN1, ECM4, YLL056C, HSP104, PAU17, GAT3, NRS1, XYL2, EMP46, YLR108C, AHP1, ZRT2, YLR156W, YLR159W, YLR161W, SHH4, IDP2,
TFS1, HMX1, SYM1, ECI1, ACO1, ATG39, YLR345W, CIS1, ATG33, FBP1, CTR3, NGK1, MSC1, TSL1, CAT2, GLO1, AAC1, ABF2, YMR084W, YMR085W, YMR090W, PGM2, SPG4, HFD1, SHH3,
YIM1, ALD3, PAI3, SIP18, RGM1, ICY1, YMR206W, GAD1, MLO1, YMR253C, YMR262W, URA10, PRC1, SNO4, ERR3, PAU19, BSC4, RAP1, NNR1, YNL195C, YNL193W, RHO5, MDG1, MFA2, CPT1,
NRK1, MLS1, YNL115C, APJ1, HEF3, ASI3, LST8, CIT1, SOL1, YNR068C, BSC5, HXT17, ZPS1, YOL153C, GRE2, PEX11, MDH2, HRP1, YOL118C, PHM7, ATG34, ATG19, IRA2, DSC2, RRT8,
OPI10, SGT2, YOR019W, STI1, CIN5, CRS5, CUE5, CRC1, DCS2, SER1, YOR186W, SPR2, SPS4, FAA1, PDR10, MEK1, GDH1, FRE5, HSP33, ERR1, PAU21, PAU22, ERR2, HSP32, HSP82,
GRE1, FMP40, TPK2, OXR1, UIP4, DAP1, AIM44, PRP46, RNY1, DBP1, IDI1, YPL113C, LEE1, ERG10, CIT3, PDH1, MDM36, TMH18, SUE1, GPH1, YPR172W, BI4, GDH3, BDH2, GPB2,
SSA1, YAT1, FLO1, HOI1, SSA3, PRX1, ACH1, ETR1, YBR027C, REG2, YBR053C, MRX18, HSP26, SIP4, SDH9, YDR210W-A, LYS20, IMP21, RUF5-2, YHR007C-A, DPA10, GIP2, YMR175W-A, YOR032W-A, YOR316C-A,
SPO24, YBR196C-B, YLR157W-D, YDL022C-A, DPC7, RUF5-1

RNA-seq analysis - TF Over-expression vs WT (indirect evidence; PMID 39994647). Strain cen.pk-2-1C. Condition: RNA extraction at 15h. Medium: YPD (1% yeast extract, 2% peptone, 2% glucose) or synthetic complete (SC) medium supplemented as required for auxotrophic markers. Temperature: 30°C, aerobic shaking. Growth phase: exponential or stationary phase. Genes positively regulated (384):
FES1, TKL2, TEF2, SSE2, PCH2, PGI1, SAF1, YBR287W, MAL31, MAL32, GLK1, MXR2, PGK1, HSP30, TRX3, YDL242W, GYP7, HBT1, FMP45, YDL218W, RTN2, YDL129W, HNT1, YDL124W, YDL114W,
MRK1, MDH3, STP4, DIA3, GPM2, MLG1, MRH1, TPI1, PST1, FMP16, SHU2, YDR124W, KGD2, CPR1, HSP42, ARG82, YDR222W, CRF1, HTA1, VHS1, HSP78, PIB1, HXT7, HXT6, CIN10,
BNA7, TSA2, GRX2, HSP31, YEL073C, DSF1, HXT13, PAU2, YEF1, UTR4, UTR5, ECM10, PMP2, GLC3, MNN1, YER010C, GPA2, ACA1, SPO73, PIC2, SSA4, YER121W, YER158C, TOG1, SNZ3,
YFL040W, HSP12, CMK1, HXK1, YPS5, YGL258W-A, ZRT1, MDS3, CUP2, AMS1, GPG1, VPS73, TOS8, YGL081W, OLE1, RIM8, PNC1, PMA1, PMC1, STF2, NQM1, RME1, FMP48, MCO32, SPR3,
GID10, PDC6, CTT1, CLD1, TPO2, VPS62, BTN2, THI4, RNR4, TDH3, YGR201C, TRX2, RTA1, AMA1, SPG1, SOL4, MGA1, ENO1, GND2, MAL11, MAL12, SOD2, CUP1-1, CUP1-2, RTC3,
HXT1, HXT5, PAL2, YHR138C, SPS100, ENO2, YHR180W, AIM18, AYR1, YIL102C, XBP1, AIM19, YIL086C, SPO22, RNR3, RGI2, PIG2, PDR11, TIR3, NRE1, HYR1, GTT1, ATG36, QCR8, HAL5,
FMP33, ROQ1, YAK1, YJL132W, NCA3, RNR2, TPH3, MHO1, TDH2, MNN14, YJR096W, SOD1, YJR115W, EFM3, AAD10, MCH2, PTK1, TPO5, PIR3, GPM1, MCR1, MRP8, RCI50, RMA1, YKL107W,
MBR1, YKL091C, MDH1, OSI1, YKL070W, FBA1, SFK1, LPX2, GPX1, YKR018C, ECM4, GEX2, JLP1, YLL056C, YLL053C, AQY2, HSP104, SSA2, PDC1, OSW2, XYL2, EMP46, GAL2, YLR108C, AHP1,
YLR111W, YLR112W, YLR122C, ZRT2, YLR156W, YLR159W, YLR161W, SHH4, TFS1, NCW2, CPR6, THI7, SYM1, YLR257W, YLR297W, TMA10, CIS1, RPS22B, CTR3, MSC1, YML083C, RCF1, TSA1, FMS1, RCH1,
AAC1, ISF1, YMR084W, YMR085W, YMR090W, PGM2, SHH3, YIM1, ALD3, ALD2, PAI3, SIP18, YMR206W, GAD1, PPA2, URA10, SNO4, ERR3, PAU19, THI12, FIG4, BXI1, BSC4, RTC4, MPA43,
RAP1, IES2, YNL208W, NNR1, YNL195C, CHS1, YGP1, MPF1, YNL134C, YPT53, APJ1, ARK1, HEF3, LST8, ARE2, EGO4, MNT4, PUL3, BSC5, HXT17, MAN2, ZPS1, YOL153C, FRE7, GRE2,
YGK3, ZEO1, ADH1, PHM7, ATG34, ATG19, SDH5, INP54, DDR2, PEX15, OPI10, CMK2, SGT2, YOR019W, STI1, CRS5, HMS1, GLO4, IRC23, RSB1, GCY1, BAG7, PNS1, DCS2, GAC1,
YOR186W, RCN2, MCP1, TUM1, MBF1, PDR10, MEK1, AMF1, YOR385W, HSP33, ERR1, PAU21, PAU22, ERR2, HSP32, YPL247C, HSP82, USV1, GRE1, FMP40, OXR1, MF(ALPHA)1, UIP4, OYE3, SET6,
ATG5, DBP1, YPL088W, SUR1, PMA2, CIP1, LSP1, REC8, CMR3, CSR2, ERV2, YPR127W, NCE102, TPO3, GPH1, AQY1, HED1, BDH2, BDH1, CDC19, SSA1, FLO1, SSA3, MOH1, RCR1,
UGA2, FLR1, OLA1, ETR1, YRO2, MRX18, HSP26, KHA1, TDH1, UBX6, SDH9, YCL012C, YEL076C-A, YER053C-A, YFL041W-A, RUF5-2, YHL009W-A, RDN5-6, GIP2, YMR175W-A, YOR032W-A, ITS1-1, YOR381W-A, YPL119C-A, MNC1,
COX26, RDN5-1, MIN7, YCL048W-A, YDL022C-A, YEL009C-A, DPC7, YPR145C-A, RUF5-1

RNA-seq analysis - TF Over-expression vs WT (indirect evidence; PMID 39994647). Strain cen.pk-2-1C. Condition: RNA extraction at 36h. Medium: YPD (1% yeast extract, 2% peptone, 2% glucose) or synthetic complete (SC) medium supplemented as required for auxotrophic markers. Temperature: 30°C, aerobic shaking. Growth phase: exponential or stationary phase. Genes positively regulated (306):
FES1, TKL2, TPS1, ATG14, ATG42, RTC2, ARA1, SSE2, OM14, VVS1, SAF1, CHA1, CIT2, ADY2, HSP30, YCR025C, ERS1, HBT1, PRR2, RTN2, YDL199C, ASF2, UGX2, SFA1, CRD1,
TMA17, RAM1, YDL086W, NDE2, MDH3, GPD1, RAD28, FMP16, YDR124W, CPR1, HSP42, ARG82, COQ4, CRF1, YDR262W, TLD1, PIB1, ARO10, EUG1, STL1, SIT1, ECM10, GLC3, YER010C, YAT2,
ERG28, ICL1, YER079W, SHC1, SSA4, TMT1, DMC1, YFL040W, HSP12, HXK1, YGL258W-A, VPS73, YGL081W, PKP2, RPN14, NQM1, RME1, YGR045C, YGR050C, FMP48, GID10, YGR067C, CTT1, DAM1, MEP1,
BTN2, TDH3, PMT6, YGR201C, YGR210C, SPG1, SOL4, GND2, ERV29, YSC84, CUP1-1, CUP1-2, RTC3, HXT5, GRE3, TRR2, SPL2, ARO9, SPS100, YHR140W, YAP1801, ATG7, OM45, AYR1, AIM19,
YIL086C, RGI2, MMF1, PIG2, BCY1, VLD1, RPR2, YIR016W, ATG36, RFA3, YJL163C, INO1, GLG2, YJL132W, MTC1, MHO1, HUL4, SFC1, YJR096W, STE24, AAD10, GPM1, NNR2, MCR1, PGM1,
YKL107W, YKL097C, MBR1, YKL091C, YKL070W, LPX2, UGP1, FOX2, PLN1, ECM4, YLL056C, HSP104, PAU17, GAT3, NRS1, XYL2, EMP46, YLR108C, AHP1, ZRT2, YLR156W, YLR159W, YLR161W, SHH4, IDP2,
TFS1, HMX1, SYM1, ECI1, ACO1, ATG39, YLR345W, CIS1, ATG33, FBP1, CTR3, NGK1, MSC1, TSL1, CAT2, GLO1, AAC1, ABF2, YMR084W, YMR085W, YMR090W, PGM2, SPG4, HFD1, SHH3,
YIM1, ALD3, PAI3, SIP18, RGM1, ICY1, YMR206W, GAD1, MLO1, YMR253C, YMR262W, URA10, PRC1, SNO4, ERR3, PAU19, BSC4, RAP1, NNR1, YNL195C, YNL193W, RHO5, MDG1, MFA2, CPT1,
NRK1, MLS1, YNL115C, APJ1, HEF3, ASI3, LST8, CIT1, SOL1, YNR068C, BSC5, HXT17, ZPS1, YOL153C, GRE2, PEX11, MDH2, HRP1, YOL118C, PHM7, ATG34, ATG19, IRA2, DSC2, RRT8,
OPI10, SGT2, YOR019W, STI1, CIN5, CRS5, CUE5, CRC1, DCS2, SER1, YOR186W, SPR2, SPS4, FAA1, PDR10, MEK1, GDH1, FRE5, HSP33, ERR1, PAU21, PAU22, ERR2, HSP32, HSP82,
GRE1, FMP40, TPK2, OXR1, UIP4, DAP1, AIM44, PRP46, RNY1, DBP1, IDI1, YPL113C, LEE1, ERG10, CIT3, PDH1, MDM36, TMH18, SUE1, GPH1, YPR172W, BI4, GDH3, BDH2, GPB2,
SSA1, YAT1, FLO1, HOI1, SSA3, PRX1, ACH1, ETR1, YBR027C, REG2, YBR053C, MRX18, HSP26, SIP4, SDH9, YDR210W-A, LYS20, IMP21, RUF5-2, YHR007C-A, DPA10, GIP2, YMR175W-A, YOR032W-A, YOR316C-A,
SPO24, YBR196C-B, YLR157W-D, YDL022C-A, DPC7, RUF5-1

RNA-seq - wt vs TF overexpression (indirect evidence; PMID 39994647). Strain CEN.PK2-1D. Condition: YPD medium (36h) (post-diauxic shift). Genes negatively regulated (587):
VID24, GRS1, BMT2, MAK5, SUP45, RPB5, TOS1, YSY6, SMY2, DTR1, SMP1, RPL21A, AAG1, ARO4, SUL1, MAL32, SPB1, SRO9, AGP1, YCL001W-A, YCL001W-B, DFP3, CTO1, RBP95, ELO2,
YCR043C, PWP2, YIH1, BUD31, RSA4, YCR087C-A, HXT15, PHO13, SSB1, DTD1, NHP2, GGC1, NRP1, NOP14, RPP1B, YDL114W, RPL13A, RPP1A, SYO1, RAD59, PSA1, PRM7, BSC1, NOP1, RPL4B,
FAL1, SES1, MRH1, CPP3, KRS1, YDR042C, BAP3, PST1, RPS13, SED1, RLI1, ARX1, VBA4, MKC7, CPP2, UPC2, YDR215C, SPR28, EXG2, HEL2, BFR2, PRO1, HIM1, UTP4, HXT7,
HXT6, HXT3, ESF1, RPP2B, SXM1, UTP5, RPS17B, YHP1, GNP1, IRC4, RPL12A, GDA1, UTR2, SNU13, YEL008W, NOP16, NUG1, SAH1, FCY2, RPL34A, FCY21, FCY22, GPP2, VHR2, ALD5,
MAM1, RPL23B, NSA2, RPS26B, MYG1, YER158C, BUR6, YFL067W, RPL22B, HAC1, BUD27, YFL012W, AUA1, DEG1, SAD1, ULI1, RRT5, IRC7, COS12, YGL262W, HXK2, RAI1, MTO1, YGL230C, MIG2,
ARO8, SPO74, SUT1, RCK1, ARI1, YGL138C, RPL1B, SCS3, RPS2, PRP43, NSA1, RPL28, SRM1, MF(ALPHA)2, DBP3, RPL7A, RPL30, BIL2, ERG4, PMA1, BRP1, RPL26B, YGR039W, YGR054W, MUP1,
VHT1, SLX9, PPT1, UTP8, RSR1, YGR153W, NSR1, HGH1, CRH1, HIP1, ELP2, AZR1, SMI1, YHB1, TNA1, MES1, EFG1, YGR273C, SCW4, UPA1, DFP4, ECM34, YHL041W, RPL8A, MCO14,
RPS20, PRS3, RPL27A, DED81, YHR020W, THR1, SRB2, DOG2, INM1, YHK8, GIC1, SSF1, TRM5, GAR1, HXT4, TRA1, ANS1, FUR1, DCD1, RTT107, SOL3, OYE2, PFS1, BAT1, IMD2,
PAN6, SIM1, QDR2, SHQ1, AIR1, THS1, YIL054W, RPL2B, SQT1, MRS1, DAL1, DAL4, DCG1, YIR043C, YJL213W, OPT1, CBP1, PHO90, YJL193W, RPS22A, RPL39, TOH1, HSP150, CIS3, RPA34,
MRS3, URA2, NCA3, UTP10, PRM10, YJL107C, RPC17, URB2, ANB1, RPA12, LIA1, BNA2, RPL43B, RPS5, YJR124C, RPS4A, YJR146W, PGU1, HXT16, SAC1, MST1, PRS1, RPL17A, MCD4, PMU1,
OAC1, GFA1, CWP2, CWP1, TEF4, DHR2, URA6, MET14, PRY2, GCN3, DAL80, UTH1, RPS21A, UTP30, KTR2, RPF2, PXL1, SRP40, PTR2, VBA5, MMP1, YLL053C, AQY2, RNP1, RPL8B,
ENT4, GRC3, RIX7, YEH1, SOF1, SPO75, ORC3, NOC3, PAM18, RLP24, IZH3, RPL15A, NFG1, RPS0B, OSW2, FRS1, RPL22A, FYV7, RFU1, RPL10, EMP70, RAX2, SUL2, CCW12, YPS1,
YPS3, DIP2, PDC5, RPS31, CBF5, RFX1, YLR179C, SAM1, EMG1, NCW2, PWP1, NOP56, UTP13, YEF3, RPS28B, EXG1, MET17, CDA1, CDA2, RPL38, MID2, RPP0, SPO77, FKS1, ILV5,
GRX8, ELO3, RPS29A, CCW14, UTP21, PUN1, IMD3, DIF1, RPS1A, FPR4, YLR456W, PAU4, TUB3, YML122C, URA5, OGG1, HUG1, IMD4, PRM6, YOX1, RPS18B, APT1, PPZ1, HXT2, SEC14,
YMR082C, UTP15, YMR103C, ASC1, NCW1, STO1, ECM16, RRB1, JLP2, GUA1, RPL20A, ADG3, HOR7, TIF11, TMA23, HAS1, SCW10, GAS1, NIP1, DIA1, YMR316C-A, YMR317W, ADH6, FET4, HXT14,
RPS19B, RPL18B, TOS6, CLA4, WSC2, MET2, ALP1, RPA49, CRS1, SSB2, CHS1, YNL190W, IPI3, RPS3, NOP13, AAH1, KRE33, NCS2, RPC19, DBP2, CYB5, RPS7B, RPL16B, RPL9B, SUN4,
AQR1, NOP2, YIP3, YNL034W, YNL018C, URK1, YNR014W, MPP6, SEC12, BUD17, DBP6, NOG2, BIO5, BIO4, YNR064C, YNR066C, AAD15, YOL160W, HPF1, FRE7, PFK27, TRM11, RPS19A, RPL18A, WRS1,
REX4, BRX1, PRS5, GPM3, LDS2, RPP2A, GAS5, YOL029C, TAT2, TOS7, IRC10, YOL014W, RCL1, CSI2, YOR012W, ETT1, RPL3, NRT1, ATX2, TMA46, LEU9, BAG7, THI80, RPS28A, BFR1,
NOC2, RPB8, RPL33B, PUS7, SRL1, OSW1, RPS10A, MUM3, RRG7, MCH5, NOP58, SFG1, YOR338W, UBC11, RPA43, RPA190, PDE2, YOR365C, RPS12, AMF1, YOR385W, SAM4, KEL3, CLN2, VIK1,
YPL245W, HUT1, NEW1, FLC1, RPL1A, NIP7, RPL7B, RTT10, RPL5, CAR1, FMP30, NOG1, RPS6A, ELP3, RPS9A, HTC1, YPL062W, SRL4, RRP12, RPA135, YPR027C, HTS1, ARO7, TKL1, RPL11A,
RPC40, MRD1, PIS1, ALE2, RRP9, NOC4, ASN1, PIN3, KRE6, PZF1, SNR84, CLN3, RBG1, MAK16, PMT2, FUN30, LDS1, CYS3, KTD1, DFP2, YBL081W, SKT5, FUI1, URA7, NCL1,
ALK2, GPI18, RCR1, DSF2, FUR4, CHS3, RPL4A, HMT1, FIG1, RPS11B, TAT1, ECM33, RPG1, MIS1, SCP160, UTP18, MTR4, YJL043W, IRC18, SNR17B, YDR524C-B, YGL007C-A, SNR17A, YKL068W-A, TAR1,
RRT15, NME1, YML100W-A, DGR1, YOL097W-A, MIP6, SNR191, MNC1, SNR31, SNR32, SNR33, SNR35, SNR36, SNR37, SNR4, SNR42, SNR49, SNR5, SNR55, SNR62, SNR63, SNR66, SNR67, SNR68, SNR7-L,
SNR73, SNR74, SNR79, YML045W-A, SCR1, ADF1, YCL048W-A, YDL007C-A, YER145C-A, YGL194C-A, MIN9, YPR145C-A

RNA-seq analysis - TF Over-expression vs WT (indirect evidence; PMID 39994647). Strain cen.pk-2-1C. Condition: RNA extraction at 36h. Medium: YPD (1% yeast extract, 2% peptone, 2% glucose) or synthetic complete (SC) medium supplemented as required for auxotrophic markers. Temperature: 30°C, aerobic shaking. Growth phase: exponential or stationary phase. Genes negatively regulated (587):
VID24, GRS1, BMT2, MAK5, SUP45, RPB5, TOS1, YSY6, SMY2, DTR1, SMP1, RPL21A, AAG1, ARO4, SUL1, MAL32, SPB1, SRO9, AGP1, YCL001W-A, YCL001W-B, DFP3, CTO1, RBP95, ELO2,
YCR043C, PWP2, YIH1, BUD31, RSA4, YCR087C-A, HXT15, PHO13, SSB1, DTD1, NHP2, GGC1, NRP1, NOP14, RPP1B, YDL114W, RPL13A, RPP1A, SYO1, RAD59, PSA1, PRM7, BSC1, NOP1, RPL4B,
FAL1, SES1, MRH1, CPP3, KRS1, YDR042C, BAP3, PST1, RPS13, SED1, RLI1, ARX1, VBA4, MKC7, CPP2, UPC2, YDR215C, SPR28, EXG2, HEL2, BFR2, PRO1, HIM1, UTP4, HXT7,
HXT6, HXT3, ESF1, RPP2B, SXM1, UTP5, RPS17B, YHP1, GNP1, IRC4, RPL12A, GDA1, UTR2, SNU13, YEL008W, NOP16, NUG1, SAH1, FCY2, RPL34A, FCY21, FCY22, GPP2, VHR2, ALD5,
MAM1, RPL23B, NSA2, RPS26B, MYG1, YER158C, BUR6, YFL067W, RPL22B, HAC1, BUD27, YFL012W, AUA1, DEG1, SAD1, ULI1, RRT5, IRC7, COS12, YGL262W, HXK2, RAI1, MTO1, YGL230C, MIG2,
ARO8, SPO74, SUT1, RCK1, ARI1, YGL138C, RPL1B, SCS3, RPS2, PRP43, NSA1, RPL28, SRM1, MF(ALPHA)2, DBP3, RPL7A, RPL30, BIL2, ERG4, PMA1, BRP1, RPL26B, YGR039W, YGR054W, MUP1,
VHT1, SLX9, PPT1, UTP8, RSR1, YGR153W, NSR1, HGH1, CRH1, HIP1, ELP2, AZR1, SMI1, YHB1, TNA1, MES1, EFG1, YGR273C, SCW4, UPA1, DFP4, ECM34, YHL041W, RPL8A, MCO14,
RPS20, PRS3, RPL27A, DED81, YHR020W, THR1, SRB2, DOG2, INM1, YHK8, GIC1, SSF1, TRM5, GAR1, HXT4, TRA1, ANS1, FUR1, DCD1, RTT107, SOL3, OYE2, PFS1, BAT1, IMD2,
PAN6, SIM1, QDR2, SHQ1, AIR1, THS1, YIL054W, RPL2B, SQT1, MRS1, DAL1, DAL4, DCG1, YIR043C, YJL213W, OPT1, CBP1, PHO90, YJL193W, RPS22A, RPL39, TOH1, HSP150, CIS3, RPA34,
MRS3, URA2, NCA3, UTP10, PRM10, YJL107C, RPC17, URB2, ANB1, RPA12, LIA1, BNA2, RPL43B, RPS5, YJR124C, RPS4A, YJR146W, PGU1, HXT16, SAC1, MST1, PRS1, RPL17A, MCD4, PMU1,
OAC1, GFA1, CWP2, CWP1, TEF4, DHR2, URA6, MET14, PRY2, GCN3, DAL80, UTH1, RPS21A, UTP30, KTR2, RPF2, PXL1, SRP40, PTR2, VBA5, MMP1, YLL053C, AQY2, RNP1, RPL8B,
ENT4, GRC3, RIX7, YEH1, SOF1, SPO75, ORC3, NOC3, PAM18, RLP24, IZH3, RPL15A, NFG1, RPS0B, OSW2, FRS1, RPL22A, FYV7, RFU1, RPL10, EMP70, RAX2, SUL2, CCW12, YPS1,
YPS3, DIP2, PDC5, RPS31, CBF5, RFX1, YLR179C, SAM1, EMG1, NCW2, PWP1, NOP56, UTP13, YEF3, RPS28B, EXG1, MET17, CDA1, CDA2, RPL38, MID2, RPP0, SPO77, FKS1, ILV5,
GRX8, ELO3, RPS29A, CCW14, UTP21, PUN1, IMD3, DIF1, RPS1A, FPR4, YLR456W, PAU4, TUB3, YML122C, URA5, OGG1, HUG1, IMD4, PRM6, YOX1, RPS18B, APT1, PPZ1, HXT2, SEC14,
YMR082C, UTP15, YMR103C, ASC1, NCW1, STO1, ECM16, RRB1, JLP2, GUA1, RPL20A, ADG3, HOR7, TIF11, TMA23, HAS1, SCW10, GAS1, NIP1, DIA1, YMR316C-A, YMR317W, ADH6, FET4, HXT14,
RPS19B, RPL18B, TOS6, CLA4, WSC2, MET2, ALP1, RPA49, CRS1, SSB2, CHS1, YNL190W, IPI3, RPS3, NOP13, AAH1, KRE33, NCS2, RPC19, DBP2, CYB5, RPS7B, RPL16B, RPL9B, SUN4,
AQR1, NOP2, YIP3, YNL034W, YNL018C, URK1, YNR014W, MPP6, SEC12, BUD17, DBP6, NOG2, BIO5, BIO4, YNR064C, YNR066C, AAD15, YOL160W, HPF1, FRE7, PFK27, TRM11, RPS19A, RPL18A, WRS1,
REX4, BRX1, PRS5, GPM3, LDS2, RPP2A, GAS5, YOL029C, TAT2, TOS7, IRC10, YOL014W, RCL1, CSI2, YOR012W, ETT1, RPL3, NRT1, ATX2, TMA46, LEU9, BAG7, THI80, RPS28A, BFR1,
NOC2, RPB8, RPL33B, PUS7, SRL1, OSW1, RPS10A, MUM3, RRG7, MCH5, NOP58, SFG1, YOR338W, UBC11, RPA43, RPA190, PDE2, YOR365C, RPS12, AMF1, YOR385W, SAM4, KEL3, CLN2, VIK1,
YPL245W, HUT1, NEW1, FLC1, RPL1A, NIP7, RPL7B, RTT10, RPL5, CAR1, FMP30, NOG1, RPS6A, ELP3, RPS9A, HTC1, YPL062W, SRL4, RRP12, RPA135, YPR027C, HTS1, ARO7, TKL1, RPL11A,
RPC40, MRD1, PIS1, ALE2, RRP9, NOC4, ASN1, PIN3, KRE6, PZF1, SNR84, CLN3, RBG1, MAK16, PMT2, FUN30, LDS1, CYS3, KTD1, DFP2, YBL081W, SKT5, FUI1, URA7, NCL1,
ALK2, GPI18, RCR1, DSF2, FUR4, CHS3, RPL4A, HMT1, FIG1, RPS11B, TAT1, ECM33, RPG1, MIS1, SCP160, UTP18, MTR4, YJL043W, IRC18, SNR17B, YDR524C-B, YGL007C-A, SNR17A, YKL068W-A, TAR1,
RRT15, NME1, YML100W-A, DGR1, YOL097W-A, MIP6, SNR191, MNC1, SNR31, SNR32, SNR33, SNR35, SNR36, SNR37, SNR4, SNR42, SNR49, SNR5, SNR55, SNR62, SNR63, SNR66, SNR67, SNR68, SNR7-L,
SNR73, SNR74, SNR79, YML045W-A, SCR1, ADF1, YCL048W-A, YDL007C-A, YER145C-A, YGL194C-A, MIN9, YPR145C-A

RNA-seq - wt vs TF overexpression (indirect evidence; PMID 39994647). Strain CEN.PK2-1D. Condition: YPD medium (9h) control. Genes negatively regulated (314):
DTR1, SMP1, SDS24, AAG1, YBR284W, PAU24, GEX1, YCL068C, YCL042W, SRO9, GFD2, YCR022C, RRT12, SED4, ATG15, SRB8, FIG2, HBT1, CDC13, UGA4, SEC31, YDL186W, DHH1, CMR1, RPO21,
RGT2, YDL109C, STP4, PRM7, BSC1, SOK1, UPC2, YDR215C, ADR1, YDR344C, PHO92, SIZ1, HKR1, DSF1, PRB1, GTA1, MMS21, ZRG8, GLN3, MOT2, YER135C, SPI1, PET122, BCK2, YER189W,
YFL066C, YFL065C, YFL064C, AGP3, ZNF1, DCV1, ROG3, PTR3, YFR054C, IRC7, DOC1, MTO1, MIG2, MDS3, IME4, MND1, MPT5, SAE2, SPO74, MET13, SGF73, SDS23, BRP1, MTL1, YGR067C,
ART5, ASK10, SLI1, MGA1, YHL049C, DFP4, YHL041W, YHL037C, MUP3, WSC4, MCO14, YHL005C, ERC1, KSP1, HXT1, KIC1, ANS1, ROF1, PTH1, SKN7, FLO5, YHR213W, YHR214W, YHR218W, ASG1,
QDR2, SDS3, PAN1, FLO11, OPT1, PHO90, HAL5, YJL107C, MPS3, URB2, SSC1, BFA1, PTK2, JSN1, ECM27, YJR115W, DMO1, DAN4, PTK1, FAT3, PRS1, HAP4, YKL102C, YKL097C, YJU2,
DEF1, MMO1, RGT1, IXR1, YKR015C, DAL80, YKR041W, YKR073C, YKR075C, FLO10, VBA5, GEX2, GTT2, YCT1, RNP1, SPO75, SUL2, GIS3, YPS1, YPS3, PDC5, SLS1, SKG3, NCW2, ENT2,
TOP3, CDD1, YLR296W, YLR302C, JIP3, VRP1, SPO77, SWC7, ATP10, CST9, ECM30, CAR2, MRPL4, YLR462W, YLR464W, RPM2, LFT1, ARG80, RIM9, NAT4, YMR082C, GAT2, SIP5, LDO45, MSS11,
RGM1, YMR206W, ZDS1, CAT8, YMR317W, VNX1, CLA4, CAF120, WHI3, SLZ1, YNL194C, CHS1, TDA7, YNL143C, NAF1, MLF3, FKH2, AQR1, YNL018C, YNR014W, AGA1, FPK1, PUL4, YNR064C, YNR066C,
AAD15, PPM2, YOL118C, IZH4, YOL085C, PHM7, RTG1, MAM3, GAL11, YOL036W, YOL014W, MSA1, TGL5, WHI5, NUP1, SFL1, GAC1, MSB1, DED1, SPR2, OSW1, HRK1, MUM3, SCD5, YOR343C,
GPB1, YPL261C, YIG1, NAB3, FRK1, CAR1, RLM1, SEC16, IRC15, CIT3, CSR2, PUF2, YPR064W, ROX1, YPR096C, RRG8, URN1, MAY24, PIN3, NUT2, YPR202W, YPR203W, HRA1, GEM1, DFP1,
YAT1, SWH1, YAR061W, YBL112C, YBL111C, CDC27, YBL081W, SEF1, PIN4, FUI1, ACH1, RRN6, FMT1, SLA1, FUR4, TAX4, YJL043W, YLL017W, YCL019W, YDR034C-D, YDR034C-C, YDR169C-A, YDR210W-A, YDR261C-C, YDR316W-A,
YDR365W-A, YER160C, YEL076C, YEL076C-A, YER175W-A, YER188C-A, YFL002W-A, YAR010C, YGR027W-A, YIR018C-A, YJR028W, DPI8, YLR227W-A, YLR256W-A, YLR410W-A, YMR001C-A, YML040W, YMR315W-A, YNL054W-A, YOL103W-A, YOR142W-A, YOR343W-B, YOR343W-A, YPL257W-A, YPR158W-A,
YBR012W-A, SNR39, YCL020W, YDR210C-D, YDR210W-B, YDR261W-A, YDR261W-B, YGR161W-B, YJR029W, YLR410W-B, YML045W-A, YOR192C-B, YBL100W-A, YBL100W-B

RNA-seq analysis - TF Over-expression vs WT (indirect evidence; PMID 39994647). Strain cen.pk-2-1C. Condition: RNA extraction at 9h. Medium: YPD (1% yeast extract, 2% peptone, 2% glucose) or synthetic complete (SC) medium supplemented as required for auxotrophic markers. Temperature: 30°C, aerobic shaking. Growth phase: exponential or stationary phase. Genes negatively regulated (314):
DTR1, SMP1, SDS24, AAG1, YBR284W, PAU24, GEX1, YCL068C, YCL042W, SRO9, GFD2, YCR022C, RRT12, SED4, ATG15, SRB8, FIG2, HBT1, CDC13, UGA4, SEC31, YDL186W, DHH1, CMR1, RPO21,
RGT2, YDL109C, STP4, PRM7, BSC1, SOK1, UPC2, YDR215C, ADR1, YDR344C, PHO92, SIZ1, HKR1, DSF1, PRB1, GTA1, MMS21, ZRG8, GLN3, MOT2, YER135C, SPI1, PET122, BCK2, YER189W,
YFL066C, YFL065C, YFL064C, AGP3, ZNF1, DCV1, ROG3, PTR3, YFR054C, IRC7, DOC1, MTO1, MIG2, MDS3, IME4, MND1, MPT5, SAE2, SPO74, MET13, SGF73, SDS23, BRP1, MTL1, YGR067C,
ART5, ASK10, SLI1, MGA1, YHL049C, DFP4, YHL041W, YHL037C, MUP3, WSC4, MCO14, YHL005C, ERC1, KSP1, HXT1, KIC1, ANS1, ROF1, PTH1, SKN7, FLO5, YHR213W, YHR214W, YHR218W, ASG1,
QDR2, SDS3, PAN1, FLO11, OPT1, PHO90, HAL5, YJL107C, MPS3, URB2, SSC1, BFA1, PTK2, JSN1, ECM27, YJR115W, DMO1, DAN4, PTK1, FAT3, PRS1, HAP4, YKL102C, YKL097C, YJU2,
DEF1, MMO1, RGT1, IXR1, YKR015C, DAL80, YKR041W, YKR073C, YKR075C, FLO10, VBA5, GEX2, GTT2, YCT1, RNP1, SPO75, SUL2, GIS3, YPS1, YPS3, PDC5, SLS1, SKG3, NCW2, ENT2,
TOP3, CDD1, YLR296W, YLR302C, JIP3, VRP1, SPO77, SWC7, ATP10, CST9, ECM30, CAR2, MRPL4, YLR462W, YLR464W, RPM2, LFT1, ARG80, RIM9, NAT4, YMR082C, GAT2, SIP5, LDO45, MSS11,
RGM1, YMR206W, ZDS1, CAT8, YMR317W, VNX1, CLA4, CAF120, WHI3, SLZ1, YNL194C, CHS1, TDA7, YNL143C, NAF1, MLF3, FKH2, AQR1, YNL018C, YNR014W, AGA1, FPK1, PUL4, YNR064C, YNR066C,
AAD15, PPM2, YOL118C, IZH4, YOL085C, PHM7, RTG1, MAM3, GAL11, YOL036W, YOL014W, MSA1, TGL5, WHI5, NUP1, SFL1, GAC1, MSB1, DED1, SPR2, OSW1, HRK1, MUM3, SCD5, YOR343C,
GPB1, YPL261C, YIG1, NAB3, FRK1, CAR1, RLM1, SEC16, IRC15, CIT3, CSR2, PUF2, YPR064W, ROX1, YPR096C, RRG8, URN1, MAY24, PIN3, NUT2, YPR202W, YPR203W, HRA1, GEM1, DFP1,
YAT1, SWH1, YAR061W, YBL112C, YBL111C, CDC27, YBL081W, SEF1, PIN4, FUI1, ACH1, RRN6, FMT1, SLA1, FUR4, TAX4, YJL043W, YLL017W, YCL019W, YDR034C-D, YDR034C-C, YDR169C-A, YDR210W-A, YDR261C-C, YDR316W-A,
YDR365W-A, YER160C, YEL076C, YEL076C-A, YER175W-A, YER188C-A, YFL002W-A, YAR010C, YGR027W-A, YIR018C-A, YJR028W, DPI8, YLR227W-A, YLR256W-A, YLR410W-A, YMR001C-A, YML040W, YMR315W-A, YNL054W-A, YOL103W-A, YOR142W-A, YOR343W-B, YOR343W-A, YPL257W-A, YPR158W-A,
YBR012W-A, SNR39, YCL020W, YDR210C-D, YDR210W-B, YDR261W-A, YDR261W-B, YGR161W-B, YJR029W, YLR410W-B, YML045W-A, YOR192C-B, YBL100W-A, YBL100W-B
